Reaction: (1R)-Glutathionyl-(2R)-hydroxy-1,2-dihydronaphthalene <=> (1R,2R)-3-[(1,2-Dihydro-2-hydroxy-1-naphthalenyl)thio]-2-oxopropanoic acid
KEGG reaction R07007

## Equation
(1R)-Glutathionyl-(2R)-hydroxy-1,2-dihydronaphthalene <=> (1R,2R)-3-[(1,2-Dihydro-2-hydroxy-1-naphthalenyl)thio]-2-oxopropanoic acid

## Compounds
(1R)-Glutathionyl-(2R)-hydroxy-1,2-dihydronaphthalene (C14793, C20H25N3O7S)
(1R,2R)-3-[(1,2-Dihydro-2-hydroxy-1-naphthalenyl)thio]-2-oxopropanoic acid (C14799, C13H12O4S)

## Substrate-product pairs
(1R)-Glutathionyl-(2R)-hydroxy-1,2-dihydronaphthalene / (1R,2R)-3-[(1,2-Dihydro-2-hydroxy-1-naphthalenyl)thio]-2-oxopropanoic acid (RC01761)

## Pathways
Metabolism of xenobiotics by cytochrome P450 (map00980)

## Comment
unclear reaction
